Cadmium Chloride (part 20 of 32)
Mus musculus, Comparative Toxicogenomics Database, MeSH D019256

- [Cadmium Chloride results in increased abundance of Cadmium] which results in decreased expression of POLE4 mRNA (PMID 37236586)
- [Cadmium Chloride results in increased abundance of Cadmium] which results in decreased expression of POLG mRNA (PMID 37325564)
- [Cadmium Chloride results in increased abundance of Cadmium] which results in increased expression of POLI mRNA (PMID 37236586)
- [Cadmium Chloride results in increased abundance of Cadmium] which results in decreased expression of POLR1F mRNA (PMID 37236586)
- [Cadmium Chloride results in increased abundance of Cadmium] which results in decreased expression of POLR1G mRNA (PMID 28111341)
- [Cadmium Chloride results in increased abundance of Cadmium] which results in decreased expression of POLR2A mRNA (PMID 37236586)
- [Cadmium Chloride results in increased abundance of Cadmium] which results in decreased expression of POLR2I mRNA (PMID 37236586)
- [Cadmium Chloride results in increased abundance of Cadmium] which results in decreased expression of POLR2M mRNA (PMID 37236586)
- [Cadmium Chloride results in increased abundance of Cadmium] which results in decreased expression of POLR3F mRNA (PMID 37236586)
- [Cadmium Chloride results in increased abundance of Cadmium] which results in decreased expression of POM121 mRNA (PMID 37236586)
- Cadmium Chloride inhibits the reaction [POMC protein results in increased secretion of 20-alpha-Dihydroprogesterone] (PMID 8299002)
- [Cadmium Chloride results in increased abundance of Cadmium] which results in increased expression of POMP mRNA (PMID 37236586)
- [Cadmium Chloride results in increased abundance of Cadmium] which results in increased expression of POP5 mRNA (PMID 37236586)
- [Cadmium Chloride results in increased abundance of Cadmium] which results in increased expression of PORCN mRNA (PMID 37325564)
- [Cadmium Chloride results in increased abundance of Cadmium] which results in increased expression of POU3F3 mRNA (PMID 28111341)
- [Cadmium Chloride results in increased abundance of Cadmium] which results in increased expression of PP2D1 mRNA (PMID 28111341)
- [Cadmium Chloride results in increased abundance of Cadmium] which results in decreased expression of PPA2 mRNA (PMID 37236586)
- [Cadmium Chloride results in increased abundance of Cadmium] which results in increased expression of PPARA mRNA (PMID 33259630, 38382403)
- [Cadmium Chloride results in increased abundance of Cadmium] which results in increased expression of PPARG mRNA (PMID 36200916, 38382403)
- [Cadmium Chloride results in increased abundance of Cadmium] which results in decreased expression of PPARGC1A mRNA (PMID 37236586)
- [Cadmium Chloride results in increased abundance of Cadmium] which results in increased expression of PPARGC1B mRNA (PMID 37236586)
- [Cadmium Chloride results in increased abundance of Cadmium] which affects the expression of PPAT mRNA (PMID 37236586)
- [Cadmium Chloride results in increased abundance of Cadmium] which results in decreased expression of PPCDC mRNA (PMID 37236586)
- [Cadmium Chloride results in increased abundance of Cadmium] which results in increased expression of PPDPF mRNA (PMID 37236586)
- [Cadmium Chloride results in increased abundance of Cadmium] which results in decreased expression of PPFIA1 mRNA (PMID 37236586)
- [Cadmium Chloride results in increased abundance of Cadmium] which results in decreased expression of PPHLN1 mRNA (PMID 37236586)
- [Cadmium Chloride results in increased abundance of Cadmium] which results in decreased expression of PPID mRNA (PMID 37236586, 37325564)
- [Cadmium Chloride results in increased abundance of Cadmium] which results in increased expression of PPIF mRNA (PMID 37236586)
- [Cadmium Chloride results in increased abundance of Cadmium] which results in increased expression of PPIG mRNA (PMID 37236586)
- [Cadmium Chloride results in increased abundance of Cadmium] which results in decreased expression of PPIL2 mRNA (PMID 28111341)
- [Cadmium Chloride results in increased abundance of Cadmium] which results in increased expression of PPIL2 mRNA (PMID 37236586)
- [Cadmium Chloride results in increased abundance of Cadmium] which results in decreased expression of PPIL3 mRNA (PMID 37236586)
- [Cadmium Chloride results in increased abundance of Cadmium] which results in decreased expression of PPIP5K1 mRNA (PMID 37236586)
- [Cadmium Chloride results in increased abundance of Cadmium] which results in decreased expression of PPIP5K2 mRNA (PMID 37236586)
- [Cadmium Chloride results in increased abundance of Cadmium] which results in decreased expression of PPM1B mRNA (PMID 37236586)
- [Cadmium Chloride results in increased abundance of Cadmium] which results in increased expression of PPM1E mRNA (PMID 37236586, 37325564)
- [Cadmium Chloride results in increased abundance of Cadmium] which results in decreased expression of PPP1CC mRNA (PMID 37236586)
- [Cadmium Chloride results in increased abundance of Cadmium] which results in decreased expression of PPP1R10 mRNA (PMID 37236586)
- [Cadmium Chloride results in increased abundance of Cadmium] which results in decreased expression of PPP1R12A mRNA (PMID 37236586)
- [Cadmium Chloride results in increased abundance of Cadmium] which results in decreased expression of PPP1R12C mRNA (PMID 28111341)
- [Cadmium Chloride results in increased abundance of Cadmium] which results in increased expression of PPP1R13L mRNA (PMID 37236586)
- [Cadmium Chloride results in increased abundance of Cadmium] which results in increased expression of PPP1R18 mRNA (PMID 37236586)
- [Tetradecanoylphorbol Acetate co-treated with [Cadmium Chloride results in increased abundance of Cadmium]] affects the expression of PPP1R1B mRNA (PMID 31904401)
- [Cadmium Chloride results in increased abundance of Cadmium] which results in decreased expression of PPP1R2 mRNA (PMID 37236586)
- [Cadmium Chloride results in increased abundance of Cadmium] which results in increased expression of PPP1R35 mRNA (PMID 37236586)
- [Cadmium Chloride results in increased abundance of Cadmium] which results in decreased expression of PPP1R3B mRNA (PMID 37236586)
- [Cadmium Chloride results in increased abundance of Cadmium] which results in decreased expression of PPP2CA mRNA (PMID 37236586)
- Cadmium Chloride results in increased phosphorylation of and results in decreased methylation of PPP2CA protein (PMID 26046303)
- Sirolimus inhibits the reaction [Cadmium Chloride results in increased phosphorylation of and results in decreased methylation of PPP2CA protein] (PMID 26046303)
- [Cadmium Chloride results in increased abundance of Cadmium] which results in decreased expression of PPP2CB mRNA (PMID 37236586)
- PPP2R1A protein affects the susceptibility to Cadmium Chloride (PMID 35183672)
- [Cadmium Chloride results in increased abundance of Cadmium] which results in decreased expression of PPP2R1B mRNA (PMID 37236586)
- [Cadmium Chloride results in increased abundance of Cadmium] which results in increased expression of PPP2R2C mRNA (PMID 37325564)
- [Cadmium Chloride results in increased abundance of Cadmium] which results in decreased expression of PPP2R3A mRNA (PMID 37236586)
- [Cadmium Chloride results in increased abundance of Cadmium] which results in increased expression of PPP2R3D mRNA (PMID 28111341)
- [Cadmium Chloride results in increased abundance of Cadmium] which results in decreased expression of PPP2R5E mRNA (PMID 37236586)
- [Cadmium Chloride results in increased abundance of Cadmium] which results in increased expression of PPP3CC mRNA (PMID 28111341)
- [Cadmium Chloride results in increased abundance of Cadmium] which results in decreased expression of PPP4R3A mRNA (PMID 37236586)
- [Cadmium Chloride results in increased abundance of Cadmium] which results in decreased expression of PPP4R4 mRNA (PMID 37236586)
- [Cadmium Chloride results in increased abundance of Cadmium] which results in decreased expression of PPP5C mRNA (PMID 37236586)
- [Cadmium Chloride results in increased abundance of Cadmium] which results in decreased expression of PPP6C mRNA (PMID 37236586)
- [Cadmium Chloride results in increased abundance of Cadmium] which results in increased expression of PPP6R2 mRNA (PMID 37325564)
- [Cadmium Chloride results in increased abundance of Cadmium] which results in increased expression of PPP6R3 mRNA (PMID 37236586)
- [Cadmium Chloride results in increased abundance of Cadmium] which results in decreased expression of PPT2 mRNA (PMID 37236586)
- [Cadmium Chloride results in increased abundance of Cadmium] which results in decreased expression of PPTC7 mRNA (PMID 28111341)
- [Cadmium Chloride results in increased abundance of Cadmium] which results in increased expression of PPTC7 mRNA (PMID 37236586)
- [Cadmium Chloride results in increased abundance of Cadmium] which results in decreased expression of PQBP1 mRNA (PMID 37236586)
- [Cadmium Chloride results in increased abundance of Cadmium] which results in increased expression of PQLC3 mRNA (PMID 37325564)
- 2-(2-amino-3-methoxyphenyl)-4H-1-benzopyran-4-one inhibits the reaction [Cadmium Chloride affects the localization of PRAM1 protein] (PMID 12508112)
- SB 203580 inhibits the reaction [Cadmium Chloride affects the localization of PRAM1 protein] (PMID 12508112)
- [Cadmium Chloride results in increased abundance of Cadmium] which results in decreased expression of PRAMEL12 mRNA (PMID 37236586)
- [Cadmium Chloride results in increased abundance of Cadmium] which results in decreased expression of PRC1 mRNA (PMID 28111341)
- [Cadmium Chloride results in increased abundance of Cadmium] which results in decreased expression of PRDM2 mRNA (PMID 37236586)
- [Cadmium Chloride results in increased abundance of Cadmium] which affects the expression of PRDX2 mRNA (PMID 28111341)
- [Cadmium Chloride results in increased abundance of Cadmium] which results in increased expression of PRDX3 mRNA (PMID 37325564)
- [Cadmium Chloride results in increased abundance of Cadmium] which results in increased expression of PRDX4 mRNA (PMID 37236586)
- [Cadmium Chloride results in increased abundance of Cadmium] which results in increased oxidation of PRDX5 protein (PMID 30529385)
- [Cadmium Chloride results in increased abundance of Cadmium] which results in increased expression of PRDX6 mRNA (PMID 33387572, 36114956)
- [Cadmium Chloride results in increased abundance of Cadmium] which results in decreased expression of PREB mRNA (PMID 37236586)
- [Cadmium Chloride results in increased abundance of Cadmium] which results in increased expression of PREB mRNA (PMID 28111341)
- [Cadmium Chloride results in increased abundance of Cadmium] which results in increased expression of PRELID1 mRNA (PMID 37236586)
- [Tetradecanoylphorbol Acetate co-treated with [Cadmium Chloride results in increased abundance of Cadmium]] affects the expression of PRICKLE1 mRNA (PMID 31904401)
- cyanidin-3-O-beta-glucopyranoside inhibits the reaction [Cadmium Chloride results in decreased expression of PRKACA protein] (PMID 31014900)
- [Cadmium Chloride results in increased abundance of Cadmium] which results in increased expression of PRKAG2 mRNA (PMID 37236586)
- [Cadmium Chloride results in increased abundance of Cadmium] which results in decreased expression of PRKAG3 mRNA (PMID 37236586)
- [Cadmium Chloride results in increased abundance of Cadmium] which results in decreased expression of PRKAR1A mRNA (PMID 37236586)
- [Cadmium Chloride results in increased abundance of Cadmium] which results in increased expression of PRKCB mRNA (PMID 37325564)
- [Cadmium Chloride results in increased abundance of Cadmium] which affects the expression of PRKCD mRNA (PMID 28111341)
- [Cadmium Chloride results in increased abundance of Cadmium] which results in increased expression of PRKCE mRNA (PMID 33259630)
- [Cadmium Chloride results in increased abundance of Cadmium] which results in decreased expression of PRKCI mRNA (PMID 37236586)
- [Cadmium Chloride results in increased abundance of Cadmium] which results in increased expression of PRKG2 mRNA (PMID 38382403)
- 3-(2,4-dichloro-5-methoxyphenyl)-2-sulfanyl-4(3H)-quinazolinone inhibits the reaction [[Cadmium Chloride results in increased abundance of Cadmium] which results in increased expression of PRKN protein] (PMID 34952138)
- [Cadmium Chloride results in increased abundance of Cadmium] which results in increased expression of PRKN mRNA (PMID 37236586)
- [Cadmium Chloride results in increased abundance of Cadmium] which results in increased expression of PRKN protein (PMID 34952138)
- [Cadmium Chloride results in increased abundance of Cadmium] which results in decreased expression of PRKX mRNA (PMID 37236586)
- [Cadmium Chloride results in increased abundance of Cadmium] which results in increased expression of PRL2B1 mRNA (PMID 37325564)
- [Cadmium Chloride results in increased abundance of Cadmium] which results in increased expression of PRL2C1 mRNA (PMID 37325564)
- [Cadmium Chloride results in increased abundance of Cadmium] which results in decreased expression of PRL3A1 mRNA (PMID 37325564)
- [Cadmium Chloride results in increased abundance of Cadmium] which results in increased expression of PRL3C1 mRNA (PMID 37325564)
- [Cadmium Chloride results in increased abundance of Cadmium] which results in decreased expression of PRL3D1 mRNA (PMID 37325564)
- [Cadmium Chloride results in increased abundance of Cadmium] which results in decreased expression of PRL3D2 mRNA (PMID 37325564)
- [Cadmium Chloride results in increased abundance of Cadmium] which results in decreased expression of PRL3D3 mRNA (PMID 37325564)
- zinc chloride affects the reaction [Cadmium Chloride results in decreased expression of PRL8A2 mRNA] (PMID 16842966)
- [Cadmium Chloride results in increased abundance of Cadmium] which results in increased expression of PRL8A8 mRNA (PMID 37325564)
- [Cadmium Chloride results in increased abundance of Cadmium] which results in increased expression of PRL8A9 mRNA (PMID 37325564)
- [Cadmium Chloride results in increased abundance of Cadmium] which results in decreased expression of PRMT6 mRNA (PMID 37236586)
- [Cadmium Chloride results in increased abundance of Cadmium] which results in decreased expression of PRNP mRNA (PMID 37236586)
- [Cadmium Chloride results in increased abundance of Cadmium] which results in decreased expression of PROB1 mRNA (PMID 37236586)
- [Cadmium Chloride results in increased abundance of Cadmium] which results in increased expression of PRODH2 mRNA (PMID 37236586)
- [Cadmium Chloride results in increased abundance of Cadmium] which results in increased expression of PROK1 mRNA (PMID 37236586)
- [Cadmium Chloride results in increased abundance of Cadmium] which results in increased expression of PROM1 mRNA (PMID 37325564)
- [Cadmium Chloride results in increased abundance of Cadmium] which results in decreased expression of PROS1 mRNA (PMID 37236586)
- [Cadmium Chloride results in increased abundance of Cadmium] which results in increased expression of PROSER3 mRNA (PMID 37236586)
- [Cadmium Chloride results in increased abundance of Cadmium] which results in decreased expression of PROX1 mRNA (PMID 37236586)
- [Cadmium Chloride results in increased abundance of Cadmium] which results in increased expression of PROX2 mRNA (PMID 37236586)
- [Cadmium Chloride results in increased abundance of Cadmium] which results in increased expression of PROZ mRNA (PMID 37236586)
- [Cadmium Chloride results in increased abundance of Cadmium] which results in increased expression of PRPF3 mRNA (PMID 37236586)
- [Cadmium Chloride results in increased abundance of Cadmium] which affects the expression of PRPF31 mRNA (PMID 28111341)
- [Cadmium Chloride results in increased abundance of Cadmium] which results in decreased expression of PRPF38B mRNA (PMID 37236586)
- [Cadmium Chloride results in increased abundance of Cadmium] which results in decreased expression of PRPF39 mRNA (PMID 37236586)
- [Cadmium Chloride results in increased abundance of Cadmium] which results in increased expression of PRPF40A mRNA (PMID 37325564)
- [Cadmium Chloride results in increased abundance of Cadmium] which results in increased expression of PRPS2 mRNA (PMID 37325564)
- [Cadmium Chloride results in increased abundance of Cadmium] which results in increased expression of PRR27 mRNA (PMID 28111341)
- [Cadmium Chloride results in increased abundance of Cadmium] which affects the expression of PRR3 mRNA (PMID 28111341)
- [Cadmium Chloride results in increased abundance of Cadmium] which results in increased expression of PRRC2B mRNA (PMID 37236586)
- [Cadmium Chloride results in increased abundance of Cadmium] which results in decreased expression of PRRC2C mRNA (PMID 37236586)
- [Cadmium Chloride results in increased abundance of Cadmium] which results in increased expression of PRRG4 mRNA (PMID 37236586)
- [Cadmium Chloride results in increased abundance of Cadmium] which results in decreased expression of PRSS2 mRNA (PMID 37236586)
- [Cadmium Chloride results in increased abundance of Cadmium] which results in decreased expression of PRSS3B mRNA (PMID 37236586)
- [Cadmium Chloride results in increased abundance of Cadmium] which affects the expression of PRX mRNA (PMID 28111341)
- [Cadmium Chloride results in increased abundance of Cadmium] which results in increased expression of PRXL2A mRNA (PMID 37325564)
- [Tetradecanoylphorbol Acetate co-treated with [Cadmium Chloride results in increased abundance of Cadmium]] affects the expression of PRXL2B mRNA (PMID 31904401)
- [Cadmium Chloride results in increased abundance of Cadmium] which results in decreased expression of PSAP mRNA (PMID 28111341)
- [Cadmium Chloride results in increased abundance of Cadmium] which results in increased expression of PSAP mRNA (PMID 37236586)
- [Cadmium Chloride results in increased abundance of Cadmium] which affects the expression of PSD3 mRNA (PMID 28111341)
- [Cadmium Chloride results in increased abundance of Cadmium] which results in decreased expression of PSEN2 mRNA (PMID 37236586)
- [Cadmium Chloride results in increased abundance of Cadmium] which results in increased expression of PSG22 mRNA (PMID 28111341, 37325564)
- [Cadmium Chloride results in increased abundance of Cadmium] which results in increased expression of PSG25 mRNA (PMID 37325564)
- [Cadmium Chloride results in increased abundance of Cadmium] which results in decreased expression of PSIP1 mRNA (PMID 37236586)
- [Cadmium Chloride results in increased abundance of Cadmium] which affects the expression of PSMA3 mRNA (PMID 28111341)
- [Cadmium Chloride results in increased abundance of Cadmium] which results in increased expression of PSMA5 mRNA (PMID 37236586)
- [Cadmium Chloride results in increased abundance of Cadmium] which results in increased expression of PSMB10 mRNA (PMID 37236586)
- [Cadmium Chloride results in increased abundance of Cadmium] which results in increased expression of PSMB8 mRNA (PMID 37236586)
- [Cadmium Chloride results in increased abundance of Cadmium] which results in increased expression of PSMD11 mRNA (PMID 28111341)
- [Cadmium Chloride results in increased abundance of Cadmium] which results in increased expression of PSMD13 mRNA (PMID 37236586, 37325564)
- [Cadmium Chloride results in increased abundance of Cadmium] which results in decreased expression of PSMD9 mRNA (PMID 37236586)
- [Cadmium Chloride results in increased abundance of Cadmium] which results in increased expression of PSME1 mRNA (PMID 37236586)
- [Cadmium Chloride results in increased abundance of Cadmium] which results in increased expression of PSME2 mRNA (PMID 37236586)
- [Cadmium Chloride results in increased abundance of Cadmium] which affects the expression of PSMF1 mRNA (PMID 28111341)
- [Cadmium Chloride results in increased abundance of Cadmium] which results in decreased expression of PSMF1 mRNA (PMID 37236586)
- [Cadmium Chloride results in increased abundance of Cadmium] which results in increased expression of PSMG2 mRNA (PMID 37236586)
- [Cadmium Chloride results in increased abundance of Cadmium] which results in decreased expression of PSPC1 mRNA (PMID 37236586)
- [Cadmium Chloride results in increased abundance of Cadmium] which results in decreased expression of PTAR1 mRNA (PMID 37236586)
- [Cadmium Chloride results in increased abundance of Cadmium] which results in increased expression of PTBP1 mRNA (PMID 28111341)
- [Cadmium Chloride results in increased abundance of Cadmium] which results in decreased expression of PTBP2 mRNA (PMID 37236586)
- [Cadmium Chloride results in increased abundance of Cadmium] which results in decreased expression of PTBP3 mRNA (PMID 37236586)
- [Cadmium Chloride results in increased abundance of Cadmium] which results in increased expression of PTCD1 mRNA (PMID 28111341)
- [Cadmium Chloride results in increased abundance of Cadmium] which results in decreased expression of PTCH1 mRNA (PMID 37325564)
- Acetylcysteine inhibits the reaction [Cadmium Chloride results in increased degradation of and results in decreased expression of PTEN protein] (PMID 24449419)
- benzyloxycarbonylleucyl-leucyl-leucine aldehyde inhibits the reaction [Cadmium Chloride results in increased degradation of and results in decreased expression of PTEN protein] (PMID 24449419)
- Buthionine Sulfoximine promotes the reaction [Cadmium Chloride results in increased degradation of and results in decreased expression of PTEN protein] (PMID 24449419)
- Cadmium Chloride results in increased ubiquitination of and results in increased degradation of and results in decreased expression of PTEN protein (PMID 24449419)
- Sirolimus inhibits the reaction [Cadmium Chloride results in decreased expression of PTEN protein] (PMID 26046303)
- [Cadmium Chloride results in increased abundance of Cadmium] which results in decreased expression of PTGER2 mRNA (PMID 37236586)
- [Cadmium Chloride results in increased abundance of Cadmium] which results in increased expression of PTGES3L mRNA (PMID 28111341)
- [Cadmium Chloride results in increased abundance of Cadmium] which results in increased expression of PTGIS mRNA (PMID 37236586)
- 2-(4-morpholinyl)-8-phenyl-4H-1-benzopyran-4-one inhibits the reaction [Cadmium Chloride results in increased expression of PTGS2 mRNA] (PMID 24449419)
- 3-(4-methylphenylsulfonyl)-2-propenenitrile inhibits the reaction [Cadmium Chloride results in increased expression of PTGS2 mRNA] (PMID 16777358)
- 3-(4-methylphenylsulfonyl)-2-propenenitrile inhibits the reaction [Cadmium Chloride results in increased expression of PTGS2 protein] (PMID 16777358)
- Acetylcysteine inhibits the reaction [[Cadmium Chloride results in increased expression of PTGS2 mRNA] which results in increased abundance of Dinoprostone] (PMID 16777358)
- [Cadmium Chloride results in increased abundance of Cadmium] which results in increased expression of PTGS2 mRNA (PMID 28111341, 31614173)
- [Cadmium Chloride results in increased expression of PTGS2 mRNA] which results in increased abundance of Dinoprostone (PMID 16777358)
- Gefitinib inhibits the reaction [Cadmium Chloride results in increased expression of PTGS2 protein] (PMID 23948867)
- Resveratrol inhibits the reaction [Cadmium Chloride results in increased expression of PTGS2 protein] (PMID 27279585)
- SB 203580 inhibits the reaction [Cadmium Chloride results in increased expression of PTGS2 mRNA] (PMID 16777358)
- SB 203580 inhibits the reaction [[Cadmium Chloride results in increased expression of PTGS2 mRNA] which results in increased abundance of Dinoprostone] (PMID 16777358)
- SB 203580 inhibits the reaction [Cadmium Chloride results in increased expression of PTGS2 protein] (PMID 16777358)
- SB 203580 inhibits the reaction [[Cadmium Chloride results in increased expression of PTGS2 protein] which results in increased abundance of Dinoprostone] (PMID 16777358)
- Cadmium Chloride results in decreased expression of and results in increased phosphorylation of PTK2 protein (PMID 28830677)
- [Cadmium Chloride results in increased abundance of Cadmium] which results in increased expression of PTMS mRNA (PMID 37236586)
- [Methylnitronitrosoguanidine co-treated with Cadmium Chloride] results in decreased expression of PTN mRNA (PMID 19840844)
- [Cadmium Chloride results in increased abundance of Cadmium] which results in decreased expression of PTPA mRNA (PMID 37236586)
- [Cadmium Chloride results in increased abundance of Cadmium] which affects the expression of and affects the splicing of PTPN11 mRNA (PMID 33483743)
- [Cadmium Chloride results in increased abundance of Cadmium] which results in decreased methylation of PTPN11 intron (PMID 33483743)
- [Cadmium Chloride results in increased abundance of Cadmium] which results in increased expression of PTPN14 mRNA (PMID 37236586)
- [Cadmium Chloride results in increased abundance of Cadmium] which results in decreased expression of PTPN3 mRNA (PMID 37236586)
- [Cadmium Chloride results in increased abundance of Cadmium] which results in decreased expression of PTPN4 mRNA (PMID 37236586)
- [Cadmium Chloride results in increased abundance of Cadmium] which results in decreased expression of PTPN9 mRNA (PMID 37236586)
- [Cadmium Chloride results in increased abundance of Cadmium] which results in increased expression of PTPRC mRNA (PMID 37236586)
- [Cadmium Chloride results in increased abundance of Cadmium] which results in increased expression of PTPRE mRNA (PMID 37325564)
- [Cadmium Chloride results in increased abundance of Cadmium] which results in decreased expression of PTPRJ mRNA (PMID 37236586)
- [Cadmium Chloride results in increased abundance of Cadmium] which results in increased expression of PTPRN2 mRNA (PMID 37325564)
- [Cadmium Chloride results in increased abundance of Cadmium] which results in decreased expression of PTPRS mRNA (PMID 37325564)
- [Cadmium Chloride results in increased abundance of Cadmium] which results in decreased expression of PTRH2 mRNA (PMID 37236586)
- [Methylnitronitrosoguanidine co-treated with Cadmium Chloride] results in increased expression of PTTG1 mRNA (PMID 19840844)
- [Cadmium Chloride results in increased abundance of Cadmium] which affects the expression of PUF60 mRNA (PMID 28111341)
- [Cadmium Chloride results in increased abundance of Cadmium] which results in decreased expression of PUF60 mRNA (PMID 37236586)
- [Cadmium Chloride results in increased abundance of Cadmium] which results in decreased expression of PUM2 mRNA (PMID 37236586)
- [Cadmium Chloride results in increased abundance of Cadmium] which results in decreased expression of PURB mRNA (PMID 37236586)
- [Cadmium Chloride results in increased abundance of Cadmium] which results in decreased expression of PURG mRNA (PMID 37325564)
- [Cadmium Chloride results in increased abundance of Cadmium] which results in increased expression of PUS1 mRNA (PMID 28111341)
- [Cadmium Chloride results in increased abundance of Cadmium] which results in decreased expression of PUS3 mRNA (PMID 37236586)
- [Cadmium Chloride results in increased abundance of Cadmium] which results in decreased expression of PWWP2A mRNA (PMID 37236586)
- [Cadmium Chloride results in increased abundance of Cadmium] which results in decreased expression of PXMP4 mRNA (PMID 37236586)
- [Cadmium Chloride results in increased abundance of Cadmium] which results in decreased expression of PXYLP1 mRNA (PMID 37236586)
- 4-phenylbutyric acid inhibits the reaction [Cadmium Chloride results in increased expression of PYCARD mRNA] (PMID 30796460)
- [Acetylcysteine co-treated with baicalin] inhibits the reaction [Cadmium Chloride results in increased expression of PYCARD protein] (PMID 38241915)
- [Cadmium Chloride results in increased abundance of Cadmium] which results in increased expression of PYCARD protein (PMID 35870590)
- neoisoliquiritin inhibits the reaction [Cadmium Chloride results in increased expression of PYCARD protein] (PMID 38401882)
- Nigericin inhibits the reaction [neoisoliquiritin inhibits the reaction [Cadmium Chloride results in increased expression of PYCARD protein]] (PMID 38401882)
- TFAM inhibits the reaction [Cadmium Chloride results in increased expression of PYCARD protein] (PMID 38241915)
- [Cadmium Chloride results in increased abundance of Cadmium] which results in increased expression of PYCR3 mRNA (PMID 37236586)
- [Cadmium Chloride results in increased abundance of Cadmium] which results in decreased expression of PYROXD1 mRNA (PMID 37236586)
- [Cadmium Chloride results in increased abundance of Cadmium] which results in decreased expression of QKI mRNA (PMID 37236586)
- [Cadmium Chloride results in increased abundance of Cadmium] which results in increased expression of QPCT mRNA (PMID 37236586)
- [Cadmium Chloride results in increased abundance of Cadmium] which results in increased expression of QPRT mRNA (PMID 37236586)
- [Cadmium Chloride results in increased abundance of Cadmium] which results in decreased expression of QSER1 mRNA (PMID 37236586)
- [Cadmium Chloride results in increased abundance of Cadmium] which results in increased expression of QSOX2 mRNA (PMID 37325564)
- [Cadmium Chloride results in increased abundance of Cadmium] which results in decreased expression of QTRT1 mRNA (PMID 37236586)
